Pathway figure: A STA-1 pathway controls the response to viral infection in C. elegans, a model
Paper: An Alternative STAT Signaling Pathway Acts in Viral Immunity in Caenorhabditis elegans. Mélanie Tanguy, et al. mBio. 2017 Sep-Oct;8(5):e00924-17. PMC5587905, F7
Candidate Caenorhabditis elegans genes, from OCR of the figure and alias matching: sid-3, drh-1, dcr-1, sta-1

Caption: A STA-1 pathway controls the response to viral infection in C. elegans, a model.
